Candidate Homo sapiens genes, from OCR of the figure and alias matching: CASP3, CASP1, GZMA, TNF, TRADD, GSDMB, GSDMC, GSDMA
Candidate Mus musculus genes, from OCR of the figure and alias matching: Casp1, Gzma, Tnf, Casp7, Tradd, Gsdmc, Gsdma

Caption: Diverse caspase‐dependent pathways of gasdermin A, B, and C‐mediated pyroptosis in disease pathogenesis. (A) Pathogen‐activated GSDMA‐dependent pyroptotic pathways. This schematic delineates the molecular interplay between caspase activation and GSDMA‐driven pyroptosis, highlighting pathogen‐specific triggers and effector mechanisms. Caspase‐1, streptococcal pyrogenic exotoxin B (SpeB), caspase‐3, and caspase‐4 can induce GSDMA‐dependent pyroptosis. The activation pathways shown for GSDMA are primarily defined in nonneuronal systems. SpeB‐mediated cleavage is established in streptococcal infection models, while caspase‐1 and caspase‐3/4‐mediated cleavage are documented in porcine and avian systems, respectively. The expression and functional role of GSDMA in the peripheral nervous system remain completely unexplored. (B) Granzyme A and caspase‐7‐dependent activation of GSDMB‐driven pyroptosis. This schematic illustrates the molecular mechanisms governing GSDMB‐mediated pyroptosis, highlighting its dual activation by cytotoxic immune effectors and apoptotic stress signals. Key pathways include immune cell‐mediated cytotoxicity (GzmA/Perforin axis) and apoptosis‐to‐pyroptosis switch (caspase‐7‐dependent pathway). GSDMB research is predominantly focused on epithelial cells and immune regulation. While GSDMB polymorphisms are associated with multiple sclerosis susceptibility, direct evidence of GSDMB‐mediated pyroptosis in peripheral nerve cells or neuropathies is currently lacking. These pathways represent hypothetical mechanisms that may be relevant to immune‐mediated neuropathies. (C) TNF‐α/caspase‐8 axis‐driven GSDMC‐dependent pyroptosis. This schematic illustrates the molecular cascade from TNF signaling to GSDMC‐mediated pyroptosis, a key mechanism driving chronic inflammation and therapy‐resistant malignancies. It is well‐documented in cancer and inflammatory diseases, but its role in peripheral neuropathy remains unvalidated. While GSDMC polymorphisms are associated with radiculopathy, functional studies in neural tissues are lacking. GSDM, gasdermin; GzmA, granzyme A; SpeB, streptococcal pyrogenic exotoxin B; TNF‐α, tumor necrosis factor‐alpha
Paper: Pyroptosis in Peripheral Neuropathy: From Molecular Mechanisms to Therapeutic Targeting. Jinhuan Wei, et al. CNS Neurosci Ther. 2026 Jan;32(1). PMC12828674, F4
Pathway figure: Diverse caspase‐dependent pathways of gasdermin A, B, and C‐mediated pyroptosis in disease pathogenesis
